# preguanitoxin N-hydroxylase
KEGG ortholog K29195
Symbol: gntA
EC: 1.14.13.-

Reactions catalysed:
  Preguanitoxin + Oxygen + NADPH + H+ <=> Preguanitoxin N-oxide + NADP+ + H2O (R13742)

Pathways:
  Biosynthesis of various other secondary metabolites (map00997)
  Metabolic pathways (map01100)
  Biosynthesis of secondary metabolites (map01110)

Modules:
  Guanitoxin biosynthesis, arginine => guanitoxin (M01067)

Cross-references:
  COG: COG3403

References:
  Lima ST et al. Biosynthesis of Guanitoxin Enables Global Environmental Detection in Freshwater Cyanobacteria. J Am Chem Soc 144:9372-9379 (2022) PMID:35583956
